Fluorobenzoate degradation in Arabidopsis thaliana
Subsystem of OptFlux repository model AraGEM, a genome-scale metabolic model of Arabidopsis thaliana. It holds 3 reactions and 3 genes.

- 4-Fluorocyclohexadiene-cis,cis-1,2-diol + NAD+ => 4-Fluorocatechol + NADH + H+_c in the cytosol. isoflavone reductase, putative (EC 1.3.1.-), encoded by AT1G75280 or PRR2.
- 5-Fluoromuconolactone + H2O_c => 2-Maleylacetate + Hydrofluoric acid in the cytosol. dienelactone hydrolase family protein (EC 3.1.1.45), encoded by AT2G32520.
- 4-Fluoromuconolactone + H2O_c => 2-Maleylacetate + Hydrofluoric acid in the cytosol. dienelactone hydrolase family protein (EC 3.1.1.45), encoded by AT2G32520.

Genes: AT1G75280, PRR2, AT2G32520